FMN biosynthesis in Methanopyrus kandleri (strain AV19 / DSM 6324 / JCM 9639 / NBRC 100938)

Class: Cofactor biosynthesis

Sub-pathway: FMN from riboflavin (CTP route)
Step 1 of 1: Riboflavin kinase, gene ribK (MK1398), UniProt Q8TVJ1, EC 2.7.1.161
  riboflavin + CTP = CDP + FMN + H(+) [RHEA:25021]
  Cofactors: Mg(2+)
  Evidence for the pathway: by sequence model
